C1c-C1z:*-O2x:C1b+C1c+O1a-C1b+C1y+O1a; O1a-O2x:*-C1z:C1b-C1x
KEGG reaction class RC00102 (atom-type changes at the reaction centre, the different atoms and the matched atoms)

[Substrate-product pairs]
  L-Sorbose / D-Sorbitol
  L-Sorbose / L-Iditol
  D-Ribulose / Ribitol
  D-Ribulose / D-Arabitol
  D-Xylulose / Xylitol
  D-Xylulose / D-Arabitol
  L-Xylulose / Xylitol
  L-Xylulose / L-Arabitol
  L-Ribulose / L-Arabitol
  D-Sorbose / D-Iditol
  D-Tagatose / Galactitol
  D-Tagatose / D-Altritol

[Reactions]
  D-Sorbitol + Acceptor <=> L-Sorbose + Reduced acceptor (R01697)
  Ribitol + 2 Ferricytochrome c <=> D-Ribulose + 2 Ferrocytochrome c + 2 H+ (R01892)
  Ribitol + NAD+ <=> D-Ribulose + NADH + H+ (R01895)
  Xylitol + NAD+ <=> D-Xylulose + NADH + H+ (R01896)
  L-Arabitol + NAD+ <=> L-Xylulose + NADH + H+ (R01903)
  Xylitol + NADP+ <=> L-Xylulose + NADPH + H+ (R01904)
  L-Arabitol + NAD+ <=> L-Ribulose + NADH + H+ (R02441)
  D-Iditol + NAD+ <=> D-Sorbose + NADH + H+ (R02896)
  D-Sorbitol + FAD <=> FADH2 + L-Sorbose (R02925)
  Galactitol + NAD+ <=> D-Tagatose + NADH + H+ (R02928)
  D-Arabitol + NAD+ <=> D-Xylulose + NADH + H+ (R05604)
  Xylitol + NAD+ <=> L-Xylulose + NADH + H+ (R05831)
  D-Arabitol + NAD+ <=> D-Ribulose + NADH + H+ (R07134)
  D-Arabitol + NADP+ <=> D-Xylulose + NADPH + H+ (R07143)
  D-Arabitol + NADP+ <=> D-Ribulose + NADPH + H+ (R07144)
  L-Iditol + NAD+ <=> L-Sorbose + NADH + H+ (R07145)
  D-Sorbitol + NADP+ <=> L-Sorbose + NADPH + H+ (R07346)
  D-Altritol + NAD+ <=> D-Tagatose + NADH + H+ (R11638)

[Pathways]
  Pentose and glucuronate interconversions (rn00040)
  Fructose and mannose metabolism (rn00051)
  Galactose metabolism (rn00052)
  Metabolic pathways (rn01100)

[Orthologs]
  D-arabinitol 4-dehydrogenase [EC:1.1.1.11] (K00007)
  L-iditol 2-dehydrogenase [EC:1.1.1.14] (K00008)
  ribitol 2-dehydrogenase [EC:1.1.1.56] (K00039)
  L-xylulose reductase [EC:1.1.1.10] (K03331)
  D-xylulose reductase [EC:1.1.1.9] (K05351)
  D-sorbitol/glycerol dehydrogenase (acceptor) large subunit [EC:1.1.99.21 1.1.99.22] (K08261)
  D-arabinitol 2-dehydrogenase [EC:1.1.1.250] (K17738)
  sorbose reductase [EC:1.1.1.289] (K17742)
  D-arabinitol dehydrogenase (NADP+) [EC:1.1.1.287] (K17818)
  sorbose reductase [EC:1.1.1.289] (K19633)
  galactitol 2-dehydrogenase / sorbitol dehydrogenase [EC:1.1.1.16 1.1.1.-] (K21620)
  L-xylulose reductase [EC:1.1.1.10] (K25879)
  L-arabinitol 4-dehydrogenase [EC:1.1.1.12] (K25880)
  L-xylulose reductase [EC:1.1.1.10] (K28606)
  D-sorbitol/glycerol dehydrogenase (acceptor) small subunit [EC:1.1.99.21 1.1.99.22] (K28751)
